Regulated entity: ELE1-RET
Type: fusion protein
Organism: Homo sapiens
Identifier: SIGNOR-FP10

Curated causal relations that act on it:
Ionizing radiation (stimulus) up-regulates ELE1-RET (fusion protein) (indirect).
  Evidence (PMID 23128507; Homo sapiens): In PTC, genomic rearrangements juxtapose the RET tyrosine kinase domain to unrelated genes, thereby creating dominantly transforming oncogenes, denominated RET/PTC. The RET/PTC rearrangements are the 2nd most common genetic alteration described in PTC and observed in ∼13–43% of cases, mostly in pediatric cancers or in individuals exposed to ionizing radiation from nuclear accidents